Organism: Escherichia coli (strain K12)

Member: Putative colanic acid biosynthesis glycosyl transferase WcaA, gene wcaA (b2059), UniProt P77414
Member: Putative colanic acid biosynthesis acetyltransferase WcaB, gene wcaB (b2058), UniProt P0ACC9, EC 2.3.1.-
Member: Putative colanic acid biosynthesis glycosyl transferase WcaC, gene wcaC (b2057), UniProt P71237
Member: Putative colanic acid polymerase, gene wcaD (b2056), UniProt P71238
  Location: Cell inner membrane; Multi-pass membrane protein
Member: Putative colanic acid biosynthesis glycosyl transferase WcaE, gene wcaE (b2055), UniProt P71239
Member: Putative colanic acid biosynthesis acetyltransferase WcaF, gene wcaF (b2054), UniProt P0ACD2, EC 2.3.1.-
Member: Putative colanic acid biosynthesis glycosyl transferase WcaI, gene wcaI (b2050), UniProt P32057
Member: Colanic acid biosynthesis protein WcaK, gene wcaK (b2045), UniProt P71242, EC 2.-.-.-
Member: Putative colanic acid biosynthesis glycosyltransferase WcaL, gene wcaL (b2044), UniProt P71243, EC 2.4.-.-
Member: Colanic acid biosynthesis protein WcaM, gene wcaM (b2043), UniProt P71244

Pathway: slime polysaccharide biosynthesis (slime biogenesis) in Escherichia coli (strain K12).
